MET (Homo sapiens): relations recorded in INOH
Pathway Commons derived these pairs by rule from the database's reactions. Any PMIDs belong to those reactions, and may not test the pair. Where INOH names a whole class, such as kinases, every member is listed, tested or not.

MET changes the state of AKT1 [PMID 1374684, 1381348, 2466336, 2833705, 7543144, 7624799 and 119 more]; AKT2 [PMID 1374684, 1381348, 2466336, 2833705, 7543144, 7624799 and 123 more]; AKT3 [PMID 1374684, 1381348, 2466336, 2833705, 7543144, 7624799 and 118 more].
MET controls phosphorylation of AKT1 [PMID 15996891, 16303314]; AKT2 [PMID 15996891, 16303314]; AKT3 [PMID 15996891, 16303314].